Ortholog: presqualene diphosphate synthase
KEGG ortholog K21678
Symbol: hpnD
EC: 2.5.1.103
